Organism: Pectobacterium carotovorum subsp. carotovorum (strain PC1)

Sub-pathway: L-asparagine from L-aspartate (ammonia route)
Step 1 of 1: Aspartate--ammonia ligase, gene asnA (PC1_4245), UniProt C6DJG0, EC 6.3.1.1
  L-aspartate + NH4(+) + ATP = L-asparagine + AMP + diphosphate + H(+) [RHEA:11372]
  Location: Cytoplasm
  Evidence for the pathway: by sequence model

Pathway: L-asparagine biosynthesis (amino-acid biosynthesis) in Pectobacterium carotovorum subsp. carotovorum (strain PC1).
